DRD2-GHSR1a receptor complex
Homo sapiens, CORUM

Ghsr1a (Q92847-1) is a splice variant of GHSR.

Functions: G protein-coupled receptor signaling pathway; G protein-coupled dopamine receptor signaling pathway; calcium-mediated signaling; neuronal signal transduction
Cell line: aequorin-HEK293 cells
Purification: fluorescence technology
Reference: PMID 22284186

Subunits (2):
- GHSR (growth hormone secretagogue receptor): Growth hormone secretagogue receptor type 1
- DRD2 (dopamine receptor D2): D(2) dopamine receptor
